# Dihydropyrimidinase-related protein 2 (gene DPYSL2, UniProt Q16555, HMDBP03165, locus 8p22-p21); also called CRMP-2, Collapsin response mediator protein 2, DRP-2, N2A3, ULIP-2, Unc-33-like phosphoprotein 2

Organism: Homo sapiens
Type: enzyme
Location: Cytoplasm
General function: Nucleotide transport and metabolism
Specific function: Necessary for signaling by class 3 semaphorins and subsequent remodeling of the cytoskeleton. Plays a role in axon guidance, neuronal growth cone collapse and cell migration
Domains: Amidohydro_1 (PF01979)

## Associated metabolites
Ureidopropionic acid

## Gene Ontology
Function: catalytic activity; hydrolase activity, acting on carbon-nitrogen (but not peptide) bonds; hydrolase activity

## References
PMID 14702039, PMID 15489334, PMID 18669648, PMID 19690332, PMID 19413330, PMID 16964243, PMID 16959974, PMID 8973361, PMID 7637782, PMID 10574455, PMID 10757975, PMID 11477421, PMID 16260607, PMID 14685275, PMID 17250651